MNXR199430: reaction in the MetaNetX namespace

Reaction: a [1-Cys-peroxiredoxin]-L-cysteine + an oxidized thioredoxin + H2O = S-hydroxy-L-cysteine residue + a reduced thioredoxin
Mass and charge balanced.
Compounds:
- a [1-Cys-peroxiredoxin]-L-cysteine (MNXM1089649; metacycM:1-Cys-Peroxiredoxin-L-cysteine), C3H5NOS*2, charge 0, SMILES [*]N[C@@H](CS)C([*])=O
- an oxidized thioredoxin (MNXM729078; metacycM:Ox-Thioredoxin), C10H12N4O4S2*4, charge 0, SMILES [*]NC1CSSCC(C([*])=O)NC(=O)C([*])NC(=O)C([*])NC1=O
- H2O (WATER; mnx:WATER), H2O, charge 0, SMILES [H]O[H]
- S-hydroxy-L-cysteine residue (MNXM727627; chebi:61973), C3H5NO2S*2, charge 0, SMILES [*]N[C@@H](CSO)C([*])=O
- a reduced thioredoxin (MNXM741335; metacycM:Red-Thioredoxin), C10H14N4O4S2*4, charge 0, SMILES [*]NC(CS)C(=O)NC([*])C(=O)NC([*])C(=O)NC(CS)C([*])=O

The same reaction in each source database:
- MetaCyc RXN-22616: a [1-Cys-peroxiredoxin]-S-hydroxy-L-cysteine + a reduced thioredoxin => a [1-Cys-peroxiredoxin]-L-cysteine + an oxidized thioredoxin + H2O
